Organism: Mesorhizobium japonicum (strain LMG 29417 / CECT 9101 / MAFF 303099) (Mesorhizobium loti (strain MAFF 303099))

Sub-pathway: (S)-dihydroorotate from bicarbonate
Step 1 of 3: Carbamoyl phosphate synthase small chain, gene carA (mlr2489), UniProt Q98IA7, EC 6.3.5.5
  hydrogencarbonate + L-glutamine + 2 ATP + H2O = carbamoyl phosphate + L-glutamate + 2 ADP + phosphate + 2 H(+) [RHEA:18633]
  L-glutamine + H2O = L-glutamate + NH4(+) [RHEA:15889]
  Evidence for the pathway: by sequence model
Step 1 of 3: Carbamoyl phosphate synthase large chain, gene carB (mlr2517), UniProt Q98I87, EC 6.3.4.16, 6.3.5.5
  hydrogencarbonate + L-glutamine + 2 ATP + H2O = carbamoyl phosphate + L-glutamate + 2 ADP + phosphate + 2 H(+) [RHEA:18633]
  hydrogencarbonate + NH4(+) + 2 ATP = carbamoyl phosphate + 2 ADP + phosphate + 2 H(+) [RHEA:18029]
  Cofactors: Mg(2+), Mn(2+)
  Evidence for the pathway: by sequence model
Step 2 of 3: Aspartate carbamoyltransferase catalytic subunit, gene pyrB (mlr0686), UniProt Q98M86, EC 2.1.3.2
  carbamoyl phosphate + L-aspartate = N-carbamoyl-L-aspartate + phosphate + H(+) [RHEA:20013]
  Evidence for the pathway: by sequence model

Sub-pathway: orotate from (S)-dihydroorotate (quinone route)
Step 1 of 1: Dihydroorotate dehydrogenase (quinone), gene pyrD (mll5681), UniProt Q98B89, EC 1.3.5.2
  (S)-dihydroorotate + a quinone = orotate + a quinol [RHEA:30187]
  Cofactors: FMN
  Location: Cell membrane; Peripheral membrane protein
  Function: Catalyzes the conversion of dihydroorotate to orotate with quinone as electron acceptor.
  Evidence for the pathway: by sequence model

Sub-pathway: UMP from orotate
Step 1 of 2: Orotate phosphoribosyltransferase 1, gene pyrE1 (mll5916), UniProt Q98AN7, EC 2.4.2.10
  orotidine 5'-phosphate + diphosphate = orotate + 5-phospho-alpha-D-ribose 1-diphosphate [RHEA:10380]
  Cofactors: Mg(2+)
  Evidence for the pathway: by sequence model
Step 1 of 2: Orotate phosphoribosyltransferase 2, gene pyrE2 (mlr7756), UniProt Q985B1, EC 2.4.2.10
  orotidine 5'-phosphate + diphosphate = orotate + 5-phospho-alpha-D-ribose 1-diphosphate [RHEA:10380]
  Cofactors: Mg(2+)
  Function: Catalyzes the transfer of a ribosyl phosphate group from 5-phosphoribose 1-diphosphate to orotate, leading to the formation of orotidine monophosphate (OMP).
  Evidence for the pathway: by sequence model
Step 2 of 2: Orotidine 5'-phosphate decarboxylase, gene pyrF (mll4751), UniProt Q98DD5, EC 4.1.1.23
  orotidine 5'-phosphate + H(+) = UMP + CO2 [RHEA:11596]
  Function: Catalyzes the decarboxylation of orotidine 5'-monophosphate (OMP) to uridine 5'-monophosphate (UMP).
  Evidence for the pathway: by sequence model

Pathway: UMP biosynthesis via de novo pathway (pyrimidine metabolism) in Mesorhizobium japonicum (strain LMG 29417 / CECT 9101 / MAFF 303099) (Mesorhizobium loti (strain MAFF 303099)).
